Reaction: Tetracenomycin B3 <-> 8-Demethyltetracenomycin C (SABIO-RK)
Pathways: Biosynthesis of type II polyketide products
KEGG Reaction: R06712